Protoporphyrin-IX biosynthesis in Campylobacter curvus (strain 525.92)

Class: Porphyrin-containing compound metabolism

Sub-pathway: 5-aminolevulinate from L-glutamyl-tRNA(Glu)
Step 1 of 2: Glutamyl-tRNA reductase, gene hemA (Ccur92_10850), UniProt A7GYU7, EC 1.2.1.70
  (S)-4-amino-5-oxopentanoate + tRNA(Glu) + NADP(+) = L-glutamyl-tRNA(Glu) + NADPH + H(+) [RHEA:12344]
  Evidence for the pathway: by sequence model
Step 2 of 2: Glutamate-1-semialdehyde 2,1-aminomutase, gene hemL (Ccur92_06420), UniProt A7GXK4, EC 5.4.3.8
  (S)-4-amino-5-oxopentanoate = 5-aminolevulinate [RHEA:14265]
  Cofactors: pyridoxal 5'-phosphate
  Location: Cytoplasm
  Evidence for the pathway: by sequence model

Sub-pathway: coproporphyrinogen-III from 5-aminolevulinate
Step 2 of 4: Porphobilinogen deaminase, gene hemC (Ccur92_10820), UniProt A7GYU4, EC 2.5.1.61
  4 porphobilinogen + H2O = hydroxymethylbilane + 4 NH4(+) [RHEA:13185]
  Cofactors: dipyrromethane
  Evidence for the pathway: by sequence model
Step 4 of 4: Uroporphyrinogen decarboxylase, gene hemE (Ccur92_14360), UniProt A7GZU8, EC 4.1.1.37
  uroporphyrinogen III + 4 H(+) = coproporphyrinogen III + 4 CO2 [RHEA:19865]
  Location: Cytoplasm
  Function: Catalyzes the decarboxylation of four acetate groups of uroporphyrinogen-III to yield coproporphyrinogen-III.
  Evidence for the pathway: by sequence model
